allokutznerene synthase
EC 4.2.3.224
Class: Lyases > Carbon-oxygen lyases > Acting on phosphates
Systematic name: geranylgeranyl-diphosphate diphosphate-lyase (cyclizing, allokutznerene-forming)
Also called: PmS

Reaction:
geranylgeranyl diphosphate = allokutznerene + diphosphate

Reactions in KEGG:
Geranylgeranyl diphosphate <=> Allokutznerene + Diphosphate (R13296)

Substrates:
geranylgeranyl diphosphate

Products:
allokutznerene; diphosphate

Comment:
A diterpene synthase isolated from the bacterium Allokutzneria albata. It also produces phomopsene (EC 4.2.3.222, phomopsene synthase) and traces of (-)-spiroviolene (EC 4.2.3.158, (-)-spiroviolene synthase).

History:
EC 4.2.3.224 created 2024

References:
Lauterbach L et al. Two Bacterial Diterpene Synthases from Allokutzneria albata Produce Bonnadiene, Phomopsene, and Allokutznerene. Angew Chem Int Ed Engl 57:8280-8283 (2018) PMID:29758116
